MNXR192039: D-sorbitol transport via PEP:Pyr PTS (periplasm)

Reaction: pyruvate [side 1] + D-mannitol 1-phosphate [side 1] = D-sorbitol [side 2] + phosphoenolpyruvate [side 1]
Mass and charge balanced. Transport between compartments.

The same reaction in each source database:
- ModelSEED rxn09242 (D-sorbitol transport via PEP:Pyr PTS (periplasm); D-sorbitol transport via PEP:Pyr PTS; SBTptspp; TRANS-RXN-169.cp): Phosphoenolpyruvate [inside] + Sorbitol [outside] = Pyruvate [inside] + D-glucitol 6-phosphate [inside]
- ModelSEED rxn10184 (D-sorbitol transport via PEP:Pyr PTS; SBTpts; TRANS-RXN-169.cp): Phosphoenolpyruvate [inside] + Sorbitol [outside] = Pyruvate [inside] + D-glucitol 6-phosphate [inside]
- ModelSEED rxn29070 (TRANS-RXN-169.cp; D-sorbitol transport via PEP:Pyr PTS): Phosphoenolpyruvate [inside] + Sorbitol [outside] = Pyruvate [inside] + D-glucitol 6-phosphate [inside]
